A biochemical reaction

## Equation
L-Malyl-CoA + H2O <=> (S)-Malate + CoA

## Compounds
  H2O (C00001, H2O)
  CoA (C00010, C21H36N7O16P3S)
  (S)-Malate (C00149, C4H6O5)
  L-Malyl-CoA (C04348, C25H40N7O20P3S)

## Substrate-product pairs
  CoA / L-Malyl-CoA (RC00004)
  (S)-Malate / L-Malyl-CoA (RC00014)

## Pathways
  Glyoxylate and dicarboxylate metabolism (map00630)
  Metabolic pathways (map01100)
  Microbial metabolism in diverse environments (map01120)
  Carbon metabolism (map01200)

## Modules
  Glyoxylate cycle (M00012)
  Ethylmalonyl pathway (M00373)
  Methylaspartate cycle (M00740)

Name of this reaction: (S)-malyl-CoA hydrolase
KEGG reaction R10612

## Enzymes
  (3S)-malyl-CoA thioesterase (EC 3.1.2.30)

## Orthologs
  (3S)-malyl-CoA thioesterase (mcl2, K14451)
  bifunctional (S)-malyl-CoA lyase/thioesterase (aceB, K19282)

## Cross-references
  RHEA: 38294
